Protein: RPS6KA5 (ribosomal protein S6 kinase A5)
Species: Homo sapiens
Database: PhosphoSitePlus regulatory sites
Protein type: EC 2.7.11.1; KINASE; Kinase, protein; Protein kinase, AGC; Protein kinase, Ser/Thr (non-receptor)
UniProt: O75582

Modified sites with a known effect (4):
- S212 phosphorylation: DETERAYsFCGTIEY | domain Pkinase | function: enzymatic activity, induced | PMID 15568999
- S360 phosphorylation: TEMDPTYsPAALPQS | domain Pkinase_C | function: protein conformation; enzymatic activity, induced | PMID 17446865
- S376 phosphorylation: EKLFQGYsFVAPSIL | domain Pkinase_C | function: enzymatic activity, induced | PMID 15568999
- T581 phosphorylation: PDNQPLKtPCFTLHY | domain Pkinase | function: intracellular localization; enzymatic activity, induced | process: cell growth, induced; transcription, induced; cytoskeletal reorganization | note: transcriptional activation of Fra-1 and c-Jun | PMID 15568999; 15728587; 17429437; 19940164; 25958199
